Curated chemical-gene interactions, Comparative Toxicogenomics Database
Organism: Hepatus pudibundus

Effects on cell and tissue processes:
- the compound inhibits the reaction [lead nitrate results in increased negative regulation of cell volume], in Gills, Cells, Cultured (PMID 22115908)
- lead nitrate inhibits the reaction [the compound results in increased positive regulation of cell volume], in Gills, Cells, Cultured (PMID 22115908)
- the compound results in increased positive regulation of cell volume, in Gills, Cells, Cultured (PMID 22115908)

Compound: Mercuric Chloride (MeSH D008627)
